Left side:
- a very long-chain fatty acyl-CoA [very long-chain fatty acyl-CoA(4−)]: CHEBI:138261; formula C22H31N7O17P3SR, charge -4; SMILES *C(=O)SCCNC(=O)CCNC(=O)[C@H](O)C(C)(C)COP(=O)([O-])OP(=O)([O-])OC[C@H]1O[C@@H](n2cnc3c(N)ncnc32)[C@H](O)[C@@H]1OP(=O)([O-])[O-]
- 2 x NADPH [NADPH(4−)]: CHEBI:57783; formula C21H26N7O17P3, charge -4; SMILES NC(=O)C1=CN([C@@H]2O[C@H](COP(=O)([O-])OP(=O)([O-])OC[C@H]3O[C@@H](n4cnc5c(N)ncnc54)[C@H](OP(=O)([O-])[O-])[C@@H]3O)[C@@H](O)[C@H]2O)C=CC1
- 2 x H(+) [hydron]: CHEBI:15378; formula H, charge 1; SMILES [H+]
Right side:
- a very long-chain primary fatty alcohol [very long-chain primary fatty alcohol]: CHEBI:138741; formula CH3OR, charge 0; SMILES *CO
- CoA [coenzyme A(4−)]: CHEBI:57287; formula C21H32N7O16P3S, charge -4; SMILES CC(C)(COP(=O)([O-])OP(=O)([O-])OC[C@H]1O[C@@H](n2cnc3c(N)ncnc32)[C@H](O)[C@@H]1OP(=O)([O-])[O-])[C@@H](O)C(=O)NCCC(=O)NCCS
- 2 x NADP(+) [NADP(3−)]: CHEBI:58349; formula C21H25N7O17P3, charge -3; SMILES NC(=O)c1ccc[n+]([C@@H]2O[C@H](COP(=O)([O-])OP(=O)([O-])OC[C@H]3O[C@@H](n4cnc5c(N)ncnc54)[C@H](OP(=O)([O-])[O-])[C@@H]3O)[C@@H](O)[C@H]2O)c1
Reaction SMILES (left to right): *C(=O)SCCNC(=O)CCNC(=O)[C@H](O)C(C)(C)COP(=O)([O-])OP(=O)([O-])OC[C@H]1O[C@@H](N2C=NC3=C2N=CN=C3N)[C@H](O)[C@@H]1OP(=O)([O-])[O-].NC(=O)C1=CN([C@@H]2O[C@H](COP(=O)([O-])OP(=O)([O-])OC[C@H]3O[C@@H](N4C=NC5=C4N=CN=C5N)[C@H](OP(=O)([O-])[O-])[C@@H]3O)[C@@H](O)[C@H]2O)C=CC1.NC(=O)C1=CN([C@@H]2O[C@H](COP(=O)([O-])OP(=O)([O-])OC[C@H]3O[C@@H](N4C=NC5=C4N=CN=C5N)[C@H](OP(=O)([O-])[O-])[C@@H]3O)[C@@H](O)[C@H]2O)C=CC1.[H+].[H+]>>*CO.NC(=O)C1=CC=C[N+]([C@@H]2O[C@H](COP(=O)([O-])OP(=O)([O-])OC[C@H]3O[C@@H](N4C=NC5=C4N=CN=C5N)[C@H](OP(=O)([O-])[O-])[C@@H]3O)[C@@H](O)[C@H]2O)=C1.NC(=O)C1=CC=C[N+]([C@@H]2O[C@H](COP(=O)([O-])OP(=O)([O-])OC[C@H]3O[C@@H](N4C=NC5=C4N=CN=C5N)[C@H](OP(=O)([O-])[O-])[C@@H]3O)[C@@H](O)[C@H]2O)=C1.CC(C)(COP(=O)([O-])OP(=O)([O-])OC[C@H]1O[C@@H](N2C=NC3=C2N=CN=C3N)[C@H](O)[C@@H]1OP(=O)([O-])[O-])[C@@H](O)C(=O)NCCC(=O)NCCS
Status: approved, chemically balanced.

Enzymes curated in Swiss-Prot (3 proteins, 3 organisms):
- Homo sapiens (Human): FAR2, Fatty acyl-CoA reductase 2 (Q96K12; physiological direction left-to-right; experimental; PMID:35238077)
- Bos taurus (Bovine): FAR2, Fatty acyl-CoA reductase 2 (Q0P5J1; physiological direction left-to-right; by similarity)
- Mus musculus (Mouse): Far2, Fatty acyl-CoA reductase 2 (Q7TNT2; physiological direction left-to-right; curator inference; PMID:35238077)

Literature: PMID:35238077

These participants make up RHEA:81751: a very long-chain fatty acyl-CoA + 2 NADPH + 2 H(+) = a very long-chain primary fatty alcohol + 2 NADP(+) + CoA
Gene Ontology function: GO:0080019 alcohol-forming very long-chain fatty acyl-CoA reductase (NADP+) activity
Cross-references: MetaCyc RXNQT-4192
Specific form of: a fatty acyl-CoA + 2 NADPH + 2 H(+) = a primary fatty alcohol + 2 NADP(+) + CoA (RHEA:81759)
General form of 4 reaction(s):
- tetracosanoyl-CoA + 2 NADPH + 2 H(+) = tetracosan-1-ol + 2 NADP(+) + CoA (RHEA:81735)
- hexacosanoyl-CoA + 2 NADPH + 2 H(+) = hexacosan-1-ol + 2 NADP(+) + CoA (RHEA:81739)
- 22-methyltricosanoyl-CoA + 2 NADPH + 2 H(+) = 22-methyltricosan-1-ol + 2 NADP(+) + CoA (RHEA:81775)
- 24-methylpentacosanoyl-CoA + 2 NADPH + 2 H(+) = 24-methylpentacosan-1-ol + 2 NADP(+) + CoA (RHEA:81779)
